Permethrin
Anopheles hyrcanus, Comparative Toxicogenomics Database, MeSH D026023

Effects on cell and tissue processes:
- [Piperonyl Butoxide results in increased response to pyrethroid] which results in increased susceptibility to Permethrin, in Body Regions (PMID 28743278)
